L-asparagine biosynthesis in Streptococcus thermophilus (strain ATCC BAA-491 / LMD-9)

Class: Amino-acid biosynthesis

Sub-pathway: L-asparagine from L-aspartate (ammonia route)
Step 1 of 1: Aspartate--ammonia ligase, gene asnA (STER_0424), UniProt Q03M60, EC 6.3.1.1
  L-aspartate + NH4(+) + ATP = L-asparagine + AMP + diphosphate + H(+) [RHEA:11372]
  Location: Cytoplasm
  Evidence for the pathway: by sequence model
